# G3X8T7
Organism: Mus musculus

Ligands in cell-cell communication lists:
1. Calm1 (Calmodulin-1): listed by OmniPath ligrecextra; PMID 18270170, 31072926, 30944319